Caption: Molecular mechanisms for integration of adhesive signals. Activation of Rac by both cadherins (dark blue) and integrins (light green) upregulates proliferation in an additive manner through an increase in the expression of cyclin D1 (orange arrows). Cyclic cell strain induces cadherin-dependent activation of Rac and cyclin D1, but it has not yet been established how sensitive integrin-mediated promotion of proliferation is to cyclic strain. Cadherins and integrins antagonistically influence the activity of Rho GTPase and thus of Rho (purple arrows). Active Rho has dramatically different effects on cell adhesion depending on the downstream effector it binds. Rho signaling through Dia produces reorganization of actin in a manner that strengthens cell–cell adhesion, whereas signaling through ROCK enhances actin contractility, which in turn promotes cell–cell and cell–matrix adhesion. However, a high level of Rho- and ROCK-mediated actin contractility is antagonistic to cell–cell junctions. Fer kinase is activated by cadherin and integrin adhesions, and activated Fer phosphorylates (P) the actin-organizing protein cortactin (blue arrows). Reorganization of the actin cytoskeleton by cortactin can enhance either cell–cell adhesion or migration. Shear stress across endothelial cells leads to inflammation (green arrows). Shear stress induces the assembly of a VEGFR–VE-cadherin–Shc complex (VEGFR in purple) and the phosphorylation of Shc, which then leads to activation of ERK1/2 and, subsequently, to inflammation. Phosphorylated Shc associates with integrins in a cadherin dependent manner and activates the NF-κB pathway, also resulting in inflammation. Solid lines represent direct interactions or effects, dashed lines indicate an indirect or unknown mechanism. The extracellular matrix is shown beneath the cells in blue and the actin cytoskeleton is represented by the pink lines.
Paper: Integrins and cadherins join forces to form adhesive networks. Gregory F. Weber, et al. J Cell Sci. 2011 Apr 15;124(8):1183-1193. PMC3115772, F2
Pathway figure: Molecular mechanisms for integration of adhesive signals
